Ionomycin (part 2 of 18)
Oryctolagus cuniculus, Comparative Toxicogenomics Database, MeSH D015759

- [Tetradecanoylphorbol Acetate co-treated with Ionomycin] results in decreased expression of ARHGAP17 mRNA (PMID 25613284)
- [Tetradecanoylphorbol Acetate co-treated with Ionomycin] results in increased expression of ARHGAP19 mRNA (PMID 25613284)
- [Tetradecanoylphorbol Acetate co-treated with Ionomycin] results in decreased expression of ARHGAP20 mRNA (PMID 25613284)
- [Tetradecanoylphorbol Acetate co-treated with Ionomycin] results in increased expression of ARHGAP21 mRNA (PMID 25613284)
- [Tetradecanoylphorbol Acetate co-treated with Ionomycin] results in decreased expression of ARHGAP22 mRNA (PMID 25613284)
- [Tetradecanoylphorbol Acetate co-treated with Ionomycin] results in decreased expression of ARHGAP24 mRNA (PMID 25613284)
- [Tetradecanoylphorbol Acetate co-treated with Ionomycin] affects the expression of ARHGAP25 mRNA (PMID 25613284)
- [Tetradecanoylphorbol Acetate co-treated with Ionomycin] results in increased expression of ARHGAP29 mRNA (PMID 25613284)
- [Tetradecanoylphorbol Acetate co-treated with Ionomycin] results in decreased expression of ARHGAP30 mRNA (PMID 25613284)
- [Tetradecanoylphorbol Acetate co-treated with Ionomycin] results in decreased expression of ARHGAP32 mRNA (PMID 25613284)
- [Tetradecanoylphorbol Acetate co-treated with Ionomycin] results in increased expression of ARHGAP5 mRNA (PMID 25613284)
- [Tetradecanoylphorbol Acetate co-treated with Ionomycin] results in decreased expression of ARHGDIB mRNA (PMID 25613284)
- [Tetradecanoylphorbol Acetate co-treated with Ionomycin] results in decreased expression of ARHGEF1 mRNA (PMID 25613284)
- [Tetradecanoylphorbol Acetate co-treated with Ionomycin] results in decreased expression of ARHGEF11 mRNA (PMID 25613284)
- [Tetradecanoylphorbol Acetate co-treated with Ionomycin] results in increased expression of ARHGEF12 mRNA (PMID 25613284)
- [Tetradecanoylphorbol Acetate co-treated with Ionomycin] results in decreased expression of ARHGEF18 mRNA (PMID 25613284)
- [Tetradecanoylphorbol Acetate co-treated with Ionomycin] results in decreased expression of ARHGEF3 mRNA (PMID 25613284)
- [Tetradecanoylphorbol Acetate co-treated with Ionomycin] affects the expression of ARHGEF39 mRNA (PMID 25613284)
- [Tetradecanoylphorbol Acetate co-treated with Ionomycin] results in decreased expression of ARHGEF6 mRNA (PMID 25613284)
- [Tetradecanoylphorbol Acetate co-treated with Ionomycin] results in increased expression of ARHGEF9 mRNA (PMID 25613284)
- [Tetradecanoylphorbol Acetate co-treated with Ionomycin] results in decreased expression of ARID1B mRNA (PMID 25613284)
- [Tetradecanoylphorbol Acetate co-treated with Ionomycin] results in decreased expression of ARID4B mRNA (PMID 25613284)
- [Tetradecanoylphorbol Acetate co-treated with Ionomycin] results in increased expression of ARID5A mRNA (PMID 25613284)
- [Tetradecanoylphorbol Acetate co-treated with Ionomycin] results in increased expression of ARIH1 mRNA (PMID 25613284)
- [Tetradecanoylphorbol Acetate co-treated with Ionomycin] results in increased expression of ARK2C mRNA (PMID 25613284)
- [Tetradecanoylphorbol Acetate co-treated with Ionomycin] results in increased expression of ARL1 mRNA (PMID 25613284)
- [Tetradecanoylphorbol Acetate co-treated with Ionomycin] affects the expression of ARL3 mRNA (PMID 25613284)
- [Tetradecanoylphorbol Acetate co-treated with Ionomycin] results in decreased expression of ARL4A mRNA (PMID 25613284)
- [Tetradecanoylphorbol Acetate co-treated with Ionomycin] results in decreased expression of ARL4C mRNA (PMID 25613284)
- [Tetradecanoylphorbol Acetate co-treated with Ionomycin] results in increased expression of ARL5B mRNA (PMID 25613284)
- [Tetradecanoylphorbol Acetate co-treated with Ionomycin] affects the expression of ARL6IP1 mRNA (PMID 25613284)
- [Tetradecanoylphorbol Acetate co-treated with Ionomycin] affects the expression of ARL6IP5 mRNA (PMID 25613284)
- [Tetradecanoylphorbol Acetate co-treated with Ionomycin] results in decreased expression of ARL8B mRNA (PMID 25613284)
- [Tetradecanoylphorbol Acetate co-treated with Ionomycin] results in increased expression of ARMC1 mRNA (PMID 25613284)
- [Tetradecanoylphorbol Acetate co-treated with Ionomycin] results in increased expression of ARMC10 mRNA (PMID 25613284)
- [Tetradecanoylphorbol Acetate co-treated with Ionomycin] results in decreased expression of ARMC5 mRNA (PMID 25613284)
- [Tetradecanoylphorbol Acetate co-treated with Ionomycin] results in decreased expression of ARMC9 mRNA (PMID 25613284)
- [Tetradecanoylphorbol Acetate co-treated with Ionomycin] results in decreased expression of ARPC1B mRNA (PMID 25613284)
- [Tetradecanoylphorbol Acetate co-treated with Ionomycin] results in decreased expression of ARPC2 mRNA (PMID 25613284)
- [Tetradecanoylphorbol Acetate co-treated with Ionomycin] results in decreased expression of ARPC3 mRNA (PMID 25613284)
- [Tetradecanoylphorbol Acetate co-treated with Ionomycin] results in decreased expression of ARPC5L mRNA (PMID 25613284)
- [Tetradecanoylphorbol Acetate co-treated with Ionomycin] results in increased expression of ARPP19 mRNA (PMID 25613284)
- [Tetradecanoylphorbol Acetate co-treated with Ionomycin] results in decreased expression of ARPP21 mRNA (PMID 25613284)
- [Tetradecanoylphorbol Acetate co-treated with Ionomycin] results in decreased expression of ARRB1 mRNA (PMID 25613284)
- [Tetradecanoylphorbol Acetate co-treated with Ionomycin] results in decreased expression of ARRDC1 mRNA (PMID 25613284)
- [Tetradecanoylphorbol Acetate co-treated with Ionomycin] results in decreased expression of ARRDC3 mRNA (PMID 25613284)
- [Tetradecanoylphorbol Acetate co-treated with Ionomycin] results in decreased expression of ARSA mRNA (PMID 25613284)
- [Tetradecanoylphorbol Acetate co-treated with Ionomycin] results in decreased expression of ARSG mRNA (PMID 25613284)
- [Tetradecanoylphorbol Acetate co-treated with Ionomycin] results in increased expression of ART3 mRNA (PMID 25613284)
- [Tetradecanoylphorbol Acetate co-treated with Ionomycin] results in decreased expression of ARV1 mRNA (PMID 25613284)
- [Tetradecanoylphorbol Acetate co-treated with Ionomycin] results in decreased expression of ASAH1 mRNA (PMID 25613284)
- [Tetradecanoylphorbol Acetate co-treated with Ionomycin] results in decreased expression of ASAP1 mRNA (PMID 25613284)
- [Tetradecanoylphorbol Acetate co-treated with Ionomycin] results in increased expression of ASB5 mRNA (PMID 25613284)
- [Tetradecanoylphorbol Acetate co-treated with Ionomycin] results in decreased expression of ASB9 mRNA (PMID 25613284)
- [Tetradecanoylphorbol Acetate co-treated with Ionomycin] results in increased expression of ASCC3 mRNA (PMID 25613284)
- [Tetradecanoylphorbol Acetate co-treated with Ionomycin] results in increased expression of ASNS mRNA (PMID 25613284)
- [Tetradecanoylphorbol Acetate co-treated with Ionomycin] results in decreased expression of ASPA mRNA (PMID 25613284)
- [Tetradecanoylphorbol Acetate co-treated with Ionomycin] results in increased expression of ASPHD1 mRNA (PMID 25613284)
- [Tetradecanoylphorbol Acetate co-treated with Ionomycin] affects the expression of ASPM mRNA (PMID 25613284)
- [Tetradecanoylphorbol Acetate co-treated with Ionomycin] results in increased expression of ASRGL1 mRNA (PMID 25613284)
- [Tetradecanoylphorbol Acetate co-treated with Ionomycin] results in increased expression of ASS1 mRNA (PMID 25613284)
- [Tetradecanoylphorbol Acetate co-treated with Ionomycin] results in increased expression of ATAD2 mRNA (PMID 25613284)
- [Tetradecanoylphorbol Acetate co-treated with Ionomycin] results in increased expression of ATAD5 mRNA (PMID 25613284)
- [Tetradecanoylphorbol Acetate co-treated with Ionomycin] results in increased expression of ATF3 mRNA (PMID 25613284)
- [Tetradecanoylphorbol Acetate co-treated with Ionomycin] results in decreased expression of ATF7 mRNA (PMID 25613284)
- [Tetradecanoylphorbol Acetate co-treated with Ionomycin] results in decreased expression of ATF7IP mRNA (PMID 25613284)
- [Tetradecanoylphorbol Acetate co-treated with Ionomycin] results in increased expression of ATG12 mRNA (PMID 25613284)
- [Tetradecanoylphorbol Acetate co-treated with Ionomycin] results in decreased expression of ATG16L2 mRNA (PMID 25613284)
- [Tetradecanoylphorbol Acetate co-treated with Ionomycin] results in decreased expression of ATG2B mRNA (PMID 25613284)
- [Tetradecanoylphorbol Acetate co-treated with Ionomycin] results in decreased expression of ATG4A mRNA (PMID 25613284)
- [Tetradecanoylphorbol Acetate co-treated with Ionomycin] results in decreased expression of ATG4C mRNA (PMID 25613284)
- [Tetradecanoylphorbol Acetate co-treated with Ionomycin] results in increased expression of ATG4D mRNA (PMID 25613284)
- [Tetradecanoylphorbol Acetate co-treated with Ionomycin] results in decreased expression of ATG7 mRNA (PMID 25613284)
- [Tetradecanoylphorbol Acetate co-treated with Ionomycin] results in increased expression of ATIC mRNA (PMID 25613284)
- [Tetradecanoylphorbol Acetate co-treated with Ionomycin] results in increased expression of ATL2 mRNA (PMID 25613284)
- [Tetradecanoylphorbol Acetate co-treated with Ionomycin] results in decreased expression of ATOSA mRNA (PMID 25613284)
- [Tetradecanoylphorbol Acetate co-treated with Ionomycin] results in decreased expression of ATOSB mRNA (PMID 25613284)
- [Tetradecanoylphorbol Acetate co-treated with Ionomycin] results in decreased expression of ATP10D mRNA (PMID 25613284)
- [Tetradecanoylphorbol Acetate co-treated with Ionomycin] results in increased expression of ATP11B mRNA (PMID 25613284)
- [Tetradecanoylphorbol Acetate co-treated with Ionomycin] results in increased expression of ATP13A3 mRNA (PMID 25613284)
- [Tetradecanoylphorbol Acetate co-treated with Ionomycin] results in increased expression of ATP1A1 mRNA (PMID 25613284)
- [Tetradecanoylphorbol Acetate co-treated with Ionomycin] results in decreased expression of ATP1A4 mRNA (PMID 25613284)
- [Tetradecanoylphorbol Acetate co-treated with Ionomycin] results in increased expression of ATP1B1 mRNA (PMID 25613284)
- [Tetradecanoylphorbol Acetate co-treated with Ionomycin] results in increased expression of ATP1B3 mRNA (PMID 25613284)
- [Tetradecanoylphorbol Acetate co-treated with Ionomycin] results in increased expression of ATP23 mRNA (PMID 25613284)
- [Tetradecanoylphorbol Acetate co-treated with Ionomycin] results in decreased expression of ATP2A1 mRNA (PMID 25613284)
- [Tetradecanoylphorbol Acetate co-treated with Ionomycin] results in decreased expression of ATP2A3 mRNA (PMID 25613284)
- [Tetradecanoylphorbol Acetate co-treated with Ionomycin] results in increased expression of ATP2B1 mRNA (PMID 25613284)
- [Tetradecanoylphorbol Acetate co-treated with Ionomycin] results in increased expression of ATP5F1A mRNA (PMID 25613284)
- [Tetradecanoylphorbol Acetate co-treated with Ionomycin] results in increased expression of ATP5F1C mRNA (PMID 25613284)
- [Tetradecanoylphorbol Acetate co-treated with Ionomycin] results in increased expression of ATP5MC1 mRNA (PMID 25613284)
- [Tetradecanoylphorbol Acetate co-treated with Ionomycin] results in increased expression of ATP5MC3 mRNA (PMID 25613284)
- [Tetradecanoylphorbol Acetate co-treated with Ionomycin] results in increased expression of ATP5MG mRNA (PMID 25613284)
- [Tetradecanoylphorbol Acetate co-treated with Ionomycin] results in increased expression of ATP5PD mRNA (PMID 25613284)
- [Tetradecanoylphorbol Acetate co-treated with Ionomycin] results in decreased expression of ATP5PF mRNA (PMID 25613284)
- [Tetradecanoylphorbol Acetate co-treated with Ionomycin] results in decreased expression of ATP6AP1 mRNA (PMID 25613284)
- [Tetradecanoylphorbol Acetate co-treated with Ionomycin] results in decreased expression of ATP6AP2 mRNA (PMID 25613284)
- [Tetradecanoylphorbol Acetate co-treated with Ionomycin] results in decreased expression of ATP6V0A1 mRNA (PMID 25613284)
- [Tetradecanoylphorbol Acetate co-treated with Ionomycin] results in decreased expression of ATP6V0B mRNA (PMID 25613284)
- [Tetradecanoylphorbol Acetate co-treated with Ionomycin] results in decreased expression of ATP6V0C mRNA (PMID 25613284)
- [Tetradecanoylphorbol Acetate co-treated with Ionomycin] results in decreased expression of ATP6V0D1 mRNA (PMID 25613284)
- [Tetradecanoylphorbol Acetate co-treated with Ionomycin] affects the expression of ATP6V0D2 mRNA (PMID 25613284)
- [Tetradecanoylphorbol Acetate co-treated with Ionomycin] results in decreased expression of ATP6V0E1 mRNA (PMID 25613284)
- [Tetradecanoylphorbol Acetate co-treated with Ionomycin] results in decreased expression of ATP6V1B2 mRNA (PMID 25613284)
- [Tetradecanoylphorbol Acetate co-treated with Ionomycin] results in increased expression of ATP6V1C1 mRNA (PMID 25613284)
- [Tetradecanoylphorbol Acetate co-treated with Ionomycin] results in decreased expression of ATP6V1D mRNA (PMID 25613284)
- [Tetradecanoylphorbol Acetate co-treated with Ionomycin] results in decreased expression of ATP6V1G1 mRNA (PMID 25613284)
- [Tetradecanoylphorbol Acetate co-treated with Ionomycin] results in increased expression of ATP7A mRNA (PMID 25613284)
- [Tetradecanoylphorbol Acetate co-treated with Ionomycin] results in increased expression of ATP8A1 mRNA (PMID 25613284)
- [Tetradecanoylphorbol Acetate co-treated with Ionomycin] results in decreased expression of ATP8B1 mRNA (PMID 25613284)
- [Tetradecanoylphorbol Acetate co-treated with Ionomycin] results in decreased expression of ATP8B2 mRNA (PMID 25613284)
- [Tetradecanoylphorbol Acetate co-treated with Ionomycin] results in decreased expression of ATP8B4 mRNA (PMID 25613284)
- [Tetradecanoylphorbol Acetate co-treated with Ionomycin] results in increased expression of ATR mRNA (PMID 25613284)
- [Tetradecanoylphorbol Acetate co-treated with Ionomycin] results in increased expression of ATRIP mRNA (PMID 25613284)
- [Tetradecanoylphorbol Acetate co-treated with Ionomycin] results in decreased expression of ATRN mRNA (PMID 25613284)
- [Tetradecanoylphorbol Acetate co-treated with Ionomycin] results in increased expression of ATXN1 mRNA (PMID 25613284)
- [Tetradecanoylphorbol Acetate co-treated with Ionomycin] results in increased expression of ATXN7 mRNA (PMID 25613284)
- [Tetradecanoylphorbol Acetate co-treated with Ionomycin] results in increased expression of AUNIP mRNA (PMID 25613284)
- [Tetradecanoylphorbol Acetate co-treated with Ionomycin] results in decreased expression of AUP1 mRNA (PMID 25613284)
- [Tetradecanoylphorbol Acetate co-treated with Ionomycin] affects the expression of AURKA mRNA (PMID 25613284)
- [Tetradecanoylphorbol Acetate co-treated with Ionomycin] affects the expression of AURKB mRNA (PMID 25613284)
- [Tetradecanoylphorbol Acetate co-treated with Ionomycin] results in increased expression of AURKC mRNA (PMID 25613284)
- [Tetradecanoylphorbol Acetate co-treated with Ionomycin] results in decreased expression of AVP mRNA (PMID 25613284)
- [Tetradecanoylphorbol Acetate co-treated with Ionomycin] results in increased expression of AZIN1 mRNA (PMID 25613284)
- [Tetradecanoylphorbol Acetate co-treated with Ionomycin] results in increased expression of AZIN2 mRNA (PMID 25613284)
- [Tetradecanoylphorbol Acetate co-treated with Ionomycin] results in decreased expression of B3GNT2 mRNA (PMID 25613284)
- [Tetradecanoylphorbol Acetate co-treated with Ionomycin] results in increased expression of B3GNT5 mRNA (PMID 25613284)
- [Tetradecanoylphorbol Acetate co-treated with Ionomycin] results in decreased expression of B3GNT7 mRNA (PMID 25613284)
- [Tetradecanoylphorbol Acetate co-treated with Ionomycin] results in decreased expression of B3GNT8 mRNA (PMID 25613284)
- [Tetradecanoylphorbol Acetate co-treated with Ionomycin] results in decreased expression of B4GALNT1 mRNA (PMID 25613284)
- [Tetradecanoylphorbol Acetate co-treated with Ionomycin] results in decreased expression of B4GALT1 mRNA (PMID 25613284)
- [Tetradecanoylphorbol Acetate co-treated with Ionomycin] results in decreased expression of B4GALT4 mRNA (PMID 25613284)
- [Tetradecanoylphorbol Acetate co-treated with Ionomycin] results in increased expression of B4GALT5 mRNA (PMID 25613284)
- [Tetradecanoylphorbol Acetate co-treated with Ionomycin] results in increased expression of BACH1 mRNA (PMID 25613284)
- [Tetradecanoylphorbol Acetate co-treated with Ionomycin] results in increased expression of BACH2 mRNA (PMID 25613284)
- [Tetradecanoylphorbol Acetate co-treated with Ionomycin] results in decreased expression of BAD mRNA (PMID 25613284)
- [Tetradecanoylphorbol Acetate co-treated with Ionomycin] results in decreased expression of BAG3 mRNA (PMID 25613284)
- [Tetradecanoylphorbol Acetate co-treated with Ionomycin] results in decreased expression of BAK1 mRNA (PMID 25613284)
- [Tetradecanoylphorbol Acetate co-treated with Ionomycin] results in increased expression of BAMBI mRNA (PMID 25613284)
- [Tetradecanoylphorbol Acetate co-treated with Ionomycin] affects the expression of BANF1 mRNA (PMID 25613284)
- [Tetradecanoylphorbol Acetate co-treated with Ionomycin] results in decreased expression of BANK1 mRNA (PMID 25613284)
- [Tetradecanoylphorbol Acetate co-treated with Ionomycin] affects the expression of BASP1 mRNA (PMID 25613284)
- [Tetradecanoylphorbol Acetate co-treated with Ionomycin] results in increased expression of BATF mRNA (PMID 25613284)
- [Tetradecanoylphorbol Acetate co-treated with Ionomycin] results in decreased expression of BAX mRNA (PMID 25613284)
- [Tetradecanoylphorbol Acetate co-treated with Ionomycin] results in decreased expression of BAZ2A mRNA (PMID 25613284)
- [Tetradecanoylphorbol Acetate co-treated with Ionomycin] results in decreased expression of BAZ2B mRNA (PMID 25613284)
- [Tetradecanoylphorbol Acetate co-treated with Ionomycin] results in increased expression of BBIP1 mRNA (PMID 25613284)
- [Tetradecanoylphorbol Acetate co-treated with Ionomycin] results in increased expression of BBS12 mRNA (PMID 25613284)
- [Tetradecanoylphorbol Acetate co-treated with Ionomycin] results in decreased expression of BBS2 mRNA (PMID 25613284)
- [Tetradecanoylphorbol Acetate co-treated with Ionomycin] results in decreased expression of BBX mRNA (PMID 25613284)
- [Tetradecanoylphorbol Acetate co-treated with Ionomycin] results in decreased expression of BCAP31 mRNA (PMID 25613284)
- [Tetradecanoylphorbol Acetate co-treated with Ionomycin] results in increased expression of BCAS2 mRNA (PMID 25613284)
- [Tetradecanoylphorbol Acetate co-treated with Ionomycin] results in decreased expression of BCAS4 mRNA (PMID 25613284)
- [Tetradecanoylphorbol Acetate co-treated with Ionomycin] results in increased expression of BCAT1 mRNA (PMID 25613284)
- [Tetradecanoylphorbol Acetate co-treated with Ionomycin] results in decreased expression of BCAT2 mRNA (PMID 25613284)
- [Tetradecanoylphorbol Acetate co-treated with Ionomycin] affects the expression of BCKDHB mRNA (PMID 25613284)
- [Tetradecanoylphorbol Acetate co-treated with Ionomycin] results in decreased expression of BCKDK mRNA (PMID 25613284)
- [Tetradecanoylphorbol Acetate co-treated with Ionomycin] results in decreased expression of BCL10 mRNA (PMID 25613284)
- [Tetradecanoylphorbol Acetate co-treated with Ionomycin] results in decreased expression of BCL11A mRNA (PMID 25613284)
- [Tetradecanoylphorbol Acetate co-treated with Ionomycin] results in increased expression of BCL2 mRNA (PMID 25613284)
- [Tetradecanoylphorbol Acetate co-treated with Ionomycin] results in increased expression of BCL2A1 mRNA (PMID 25613284)
- [Tetradecanoylphorbol Acetate co-treated with Ionomycin] results in increased expression of BCL2L1 mRNA (PMID 25613284)
- [Tetradecanoylphorbol Acetate co-treated with Ionomycin] results in increased expression of BCL2L11 mRNA (PMID 25613284)
- [Tetradecanoylphorbol Acetate co-treated with Ionomycin] results in decreased expression of BCL2L15 mRNA (PMID 25613284)
- [Tetradecanoylphorbol Acetate co-treated with Ionomycin] results in decreased expression of BCL3 mRNA (PMID 25613284)
- [Tetradecanoylphorbol Acetate co-treated with Ionomycin] results in increased expression of BCL6 mRNA (PMID 25613284)
- [Tetradecanoylphorbol Acetate co-treated with Ionomycin] results in decreased expression of BCL9 mRNA (PMID 25613284)
- [Tetradecanoylphorbol Acetate co-treated with Ionomycin] results in increased expression of BCO2 mRNA (PMID 25613284)
- [Tetradecanoylphorbol Acetate co-treated with Ionomycin] results in increased expression of BDH1 mRNA (PMID 25613284)
- [Tetradecanoylphorbol Acetate co-treated with Ionomycin] results in decreased expression of BDKRB1 mRNA (PMID 25613284)
- [Tetradecanoylphorbol Acetate co-treated with Ionomycin] results in decreased expression of BDKRB2 mRNA (PMID 25613284)
- [Tetradecanoylphorbol Acetate co-treated with Ionomycin] results in increased expression of BDNF mRNA (PMID 25613284)
- [Tetradecanoylphorbol Acetate co-treated with Ionomycin] results in increased expression of BDP1 mRNA (PMID 25613284)
- [Tetradecanoylphorbol Acetate co-treated with Ionomycin] results in increased expression of BEND5 mRNA (PMID 25613284)
- [Tetradecanoylphorbol Acetate co-treated with Ionomycin] results in increased expression of BEND6 mRNA (PMID 25613284)
- [Tetradecanoylphorbol Acetate co-treated with Ionomycin] affects the expression of BET1 mRNA (PMID 25613284)
- [Tetradecanoylphorbol Acetate co-treated with Ionomycin] results in increased expression of BEX4 mRNA (PMID 25613284)
- [Tetradecanoylphorbol Acetate co-treated with Ionomycin] results in increased expression of BGLAP mRNA (PMID 25613284)
- [Tetradecanoylphorbol Acetate co-treated with Ionomycin] results in increased expression of BHLHE40 mRNA (PMID 25613284)
- [Tetradecanoylphorbol Acetate co-treated with Ionomycin] results in decreased expression of BID mRNA (PMID 25613284)
- [Tetradecanoylphorbol Acetate co-treated with Ionomycin] results in increased expression of BIRC2 mRNA (PMID 25613284)
- [Tetradecanoylphorbol Acetate co-treated with Ionomycin] results in increased expression of BIRC3 mRNA (PMID 25613284)
- [Tetradecanoylphorbol Acetate co-treated with Ionomycin] results in decreased expression of BIRC7 mRNA (PMID 25613284)
- [Tetradecanoylphorbol Acetate co-treated with Ionomycin] results in increased expression of BLK mRNA (PMID 25613284)
- [Tetradecanoylphorbol Acetate co-treated with Ionomycin] results in increased expression of BLM mRNA (PMID 25613284)
- [Tetradecanoylphorbol Acetate co-treated with Ionomycin] results in increased expression of BLMH mRNA (PMID 25613284)
- [Tetradecanoylphorbol Acetate co-treated with Ionomycin] results in decreased expression of BLNK mRNA (PMID 25613284)
- [Tetradecanoylphorbol Acetate co-treated with Ionomycin] results in decreased expression of BLOC1S1 mRNA (PMID 25613284)
- [Tetradecanoylphorbol Acetate co-treated with Ionomycin] results in decreased expression of BLTP1 mRNA (PMID 25613284)
- [Tetradecanoylphorbol Acetate co-treated with Ionomycin] results in decreased expression of BLTP2 mRNA (PMID 25613284)
- [Tetradecanoylphorbol Acetate co-treated with Ionomycin] affects the expression of BLVRA mRNA (PMID 25613284)
- [Tetradecanoylphorbol Acetate co-treated with Ionomycin] results in decreased expression of BLVRB mRNA (PMID 25613284)
- [Tetradecanoylphorbol Acetate co-treated with Ionomycin] results in increased expression of BLZF1 mRNA (PMID 25613284)
- [Tetradecanoylphorbol Acetate co-treated with Ionomycin] results in decreased expression of BMAL1 mRNA (PMID 25613284)
- [Tetradecanoylphorbol Acetate co-treated with Ionomycin] results in decreased expression of BMAL2 mRNA (PMID 25613284)
- [Tetradecanoylphorbol Acetate co-treated with Ionomycin] results in decreased expression of BMF mRNA (PMID 25613284)
- [Tetradecanoylphorbol Acetate co-treated with Ionomycin] affects the expression of BMI1 mRNA (PMID 25613284)
- [Tetradecanoylphorbol Acetate co-treated with Ionomycin] results in decreased expression of BMP2K mRNA (PMID 25613284)
- [Tetradecanoylphorbol Acetate co-treated with Ionomycin] results in increased expression of BMP4 mRNA (PMID 25613284)
- [Tetradecanoylphorbol Acetate co-treated with Ionomycin] results in increased expression of BMP7 mRNA (PMID 25613284)
- [Tetradecanoylphorbol Acetate co-treated with Ionomycin] results in decreased expression of BMPR2 mRNA (PMID 25613284)
- [Tetradecanoylphorbol Acetate co-treated with Ionomycin] results in increased expression of BMS1 mRNA (PMID 25613284)
- [Tetradecanoylphorbol Acetate co-treated with Ionomycin] results in increased expression of BNIP1 mRNA (PMID 25613284)
- [Tetradecanoylphorbol Acetate co-treated with Ionomycin] results in increased expression of BNIP2 mRNA (PMID 25613284)
- [Tetradecanoylphorbol Acetate co-treated with Ionomycin] results in decreased expression of BNIP3L mRNA (PMID 25613284)
- [Tetradecanoylphorbol Acetate co-treated with Ionomycin] results in decreased expression of BOLA1 mRNA (PMID 25613284)
- [Tetradecanoylphorbol Acetate co-treated with Ionomycin] results in increased expression of BORA mRNA (PMID 25613284)
- [Tetradecanoylphorbol Acetate co-treated with Ionomycin] results in decreased expression of BORCS5 mRNA (PMID 25613284)
- [Tetradecanoylphorbol Acetate co-treated with Ionomycin] results in increased expression of BPGM mRNA (PMID 25613284)
- [Tetradecanoylphorbol Acetate co-treated with Ionomycin] results in decreased expression of BPI mRNA (PMID 25613284)
- [Tetradecanoylphorbol Acetate co-treated with Ionomycin] results in decreased expression of BPIFA3 mRNA (PMID 25613284)
- [Tetradecanoylphorbol Acetate co-treated with Ionomycin] results in increased expression of BPIFB1 mRNA (PMID 25613284)
- [Tetradecanoylphorbol Acetate co-treated with Ionomycin] results in decreased expression of BPNT1 mRNA (PMID 25613284)
- [Tetradecanoylphorbol Acetate co-treated with Ionomycin] results in increased expression of BPNT2 mRNA (PMID 25613284)
- [Tetradecanoylphorbol Acetate co-treated with Ionomycin] results in increased expression of BRCA1 mRNA (PMID 25613284)
- [Tetradecanoylphorbol Acetate co-treated with Ionomycin] results in increased expression of BRCA2 mRNA (PMID 25613284)
- [Tetradecanoylphorbol Acetate co-treated with Ionomycin] results in increased expression of BRD7 mRNA (PMID 25613284)
- [Tetradecanoylphorbol Acetate co-treated with Ionomycin] results in decreased expression of BRD8 mRNA (PMID 25613284)
- [Tetradecanoylphorbol Acetate co-treated with Ionomycin] results in increased expression of BRI3BP mRNA (PMID 25613284)
- [Tetradecanoylphorbol Acetate co-treated with Ionomycin] results in increased expression of BRIP1 mRNA (PMID 25613284)
- [Tetradecanoylphorbol Acetate co-treated with Ionomycin] results in increased expression of BRIX1 mRNA (PMID 25613284)
- [Tetradecanoylphorbol Acetate co-treated with Ionomycin] results in decreased expression of BRWD3 mRNA (PMID 25613284)
- [Tetradecanoylphorbol Acetate co-treated with Ionomycin] results in decreased expression of BSDC1 mRNA (PMID 25613284)
- [Tetradecanoylphorbol Acetate co-treated with Ionomycin] results in decreased expression of BST1 mRNA (PMID 25613284)
- [Tetradecanoylphorbol Acetate co-treated with Ionomycin] results in increased expression of BTAF1 mRNA (PMID 25613284)
- [Tetradecanoylphorbol Acetate co-treated with Ionomycin] results in increased expression of BTBD10 mRNA (PMID 25613284)
- [Tetradecanoylphorbol Acetate co-treated with Ionomycin] results in decreased expression of BTBD3 mRNA (PMID 25613284)
- [Tetradecanoylphorbol Acetate co-treated with Ionomycin] results in increased expression of BTBD9 mRNA (PMID 25613284)
- [Tetradecanoylphorbol Acetate co-treated with Ionomycin] results in increased expression of BTC mRNA (PMID 25613284)
- [Tetradecanoylphorbol Acetate co-treated with Ionomycin] results in increased expression of BTD mRNA (PMID 25613284)
- [Tetradecanoylphorbol Acetate co-treated with Ionomycin] results in increased expression of BTF3 mRNA (PMID 25613284)
- [Tetradecanoylphorbol Acetate co-treated with Ionomycin] results in increased expression of BTF3L4 mRNA (PMID 25613284)
- [Tetradecanoylphorbol Acetate co-treated with Ionomycin] results in decreased expression of BTG1 mRNA (PMID 25613284)
- [Tetradecanoylphorbol Acetate co-treated with Ionomycin] results in decreased expression of BTG2 mRNA (PMID 25613284)
- [Tetradecanoylphorbol Acetate co-treated with Ionomycin] results in decreased expression of BTRC mRNA (PMID 25613284)
- [Tetradecanoylphorbol Acetate co-treated with Ionomycin] affects the expression of BUB1 mRNA (PMID 25613284)
- [Tetradecanoylphorbol Acetate co-treated with Ionomycin] affects the expression of BUB1B mRNA (PMID 25613284)
- [Tetradecanoylphorbol Acetate co-treated with Ionomycin] results in increased expression of BUB3 mRNA (PMID 25613284)
- [Tetradecanoylphorbol Acetate co-treated with Ionomycin] results in increased expression of BYSL mRNA (PMID 25613284)
- [Tetradecanoylphorbol Acetate co-treated with Ionomycin] results in increased expression of BZW2 mRNA (PMID 25613284)
- [Tetradecanoylphorbol Acetate co-treated with Ionomycin] results in decreased expression of C1QB mRNA (PMID 25613284)
- [Tetradecanoylphorbol Acetate co-treated with Ionomycin] results in decreased expression of C1QC mRNA (PMID 25613284)
- [Tetradecanoylphorbol Acetate co-treated with Ionomycin] results in decreased expression of C1QTNF1 mRNA (PMID 25613284)
- [Tetradecanoylphorbol Acetate co-treated with Ionomycin] results in increased expression of C1RL mRNA (PMID 25613284)
- [Tetradecanoylphorbol Acetate co-treated with Ionomycin] results in decreased expression of C1S mRNA (PMID 25613284)
- [Tetradecanoylphorbol Acetate co-treated with Ionomycin] results in decreased expression of C3 mRNA (PMID 25613284)
- [Tetradecanoylphorbol Acetate co-treated with Ionomycin] results in decreased expression of C5AR1 mRNA (PMID 25613284)
